EC 3.1.3.70: mannosyl-3-phosphoglycerate phosphatase

Class: Hydrolases (EC 3.-.-.-) > Acting on ester bonds (EC 3.1.-.-) > Phosphoric monoester hydrolases (EC 3.1.3.-)
Reaction catalysed:
- 2-O-(alpha-D-mannosyl)-3-phosphoglycerate + H2O = (2R)-2-O-(alpha-D-mannosyl)-glycerate + phosphate
Rhea reactions: 2-O-(alpha-D-mannosyl)-3-phosphoglycerate + H2O = (2R)-2-O-(alpha-D-mannosyl)-glycerate + phosphate (RHEA:19309)
Comments:
- The enzyme from Pyrococcus horikoshii is specific for alpha-D-mannosyl-3-phosphoglycerate and forms part of the pathway for the synthesis of mannosylglycerate.
Cofactors recorded on its proteins: Mg(2+) (34), Co(2+) (2), Ni(2+) (1)
Pathways recorded on its proteins:
- Carbohydrate biosynthesis; 2-(alpha-D-mannosyl)-D-glycerate biosynthesis; 2-(alpha-D-mannosyl)-D-glycerate from GDP-alpha-D-mannose (MPG route) (4)

Swiss-Prot proteins (36 in 36 organisms):
- Aeropyrum pernix (strain ATCC 700893 / DSM 11879 / JCM 9820 / NBRC 100138 / K1): mngB (Q9YDM7)
- Escherichia coli (strain 55989 / EAEC): EC55989_2174 (B7L8W6)
- Escherichia coli (strain ATCC 8739 / DSM 1576 / NBRC 3972 / NCIMB 8545 / WDCM 00012 / Crooks): EcolC_1688 (B1IZV5)
- Escherichia coli (strain K12 / DH10B): ECDH10B_2097 (B1X6A8)
- Escherichia coli (strain K12 / MC4100 / BW2952): BWG_1759 (C4ZQM8)
- Escherichia coli (strain K12): yedP (P76329)
- Escherichia coli (strain SE11): ECSE_2185 (B6I101)
- Escherichia coli (strain SMS-3-5 / SECEC): EcSMS35_1229 (B1LQQ4)
- Escherichia coli (strain UTI89 / UPEC): yedP (Q1RAI5)
- Escherichia coli O127:H6 (strain E2348/69 / EPEC): E2348C_2068 (B7USW8)
- Escherichia coli O139:H28 (strain E24377A / ETEC): EcE24377A_2188 (A7ZN77)
- Escherichia coli O157:H7: yedP (Q8XB99)
- Escherichia coli O157:H7 (strain EC4115 / EHEC): ECH74115_2733 (B5YSI4)
- Escherichia coli O17:K52:H18 (strain UMN026 / ExPEC): ECUMN_2246 (B7NBU7)
- Escherichia coli O1:K1 / APEC: Ecok1_17990 (A1ACA3)
- Escherichia coli O45:K1 (strain S88 / ExPEC): ECS88_2008 (B7MCL0)
- Escherichia coli O6:H1 (strain CFT073 / ATCC 700928 / UPEC): yedP (P59286)
- Escherichia coli O6:K15:H31 (strain 536 / UPEC): yedP (Q0TGP0)
- Escherichia coli O7:K1 (strain IAI39 / ExPEC): ECIAI39_1102 (B7NRC7)
- Escherichia coli O8 (strain IAI1): ECIAI1_2035 (B7M394)
- Escherichia coli O81 (strain ED1a): ECED1_2221 (B7MWE2)
- Methanococcoides burtonii (strain DSM 6242 / NBRC 107633 / OCM 468 / ACE-M): gpgP (Q12XX5)
- Mycobacterium tuberculosis (strain ATCC 25618 / H37Rv): gpgP (P9WIC7)
- Mycobacterium tuberculosis (strain CDC 1551 / Oshkosh): gpgP (P9WIC6)
- Persephonella marina (strain DSM 14350 / EX-H1): gpgP (C0QRP9)
- Pyrococcus abyssi (strain GE5 / Orsay): mngB (Q9UZC0)
- Pyrococcus furiosus (strain ATCC 43587 / DSM 3638 / JCM 8422 / Vc1): mngB (Q8U381)
- Pyrococcus horikoshii (strain ATCC 700860 / DSM 12428 / JCM 9974 / NBRC 100139 / OT-3): mngB (O58690)
- Salmonella choleraesuis (strain SC-B67): yedP (Q57N15)
- Salmonella paratyphi A (strain ATCC 9150 / SARB42): yedP (Q5PLI3)
- Salmonella typhi: yedP (P65418)
- Salmonella typhimurium (strain LT2 / SGSC1412 / ATCC 700720): yedP (P65417)
- Shigella boydii serotype 18 (strain CDC 3083-94 / BS512): SbBS512_E1078 (B2TXJ0)
- Shigella boydii serotype 4 (strain Sb227): yedP (Q322Q3)
- Shigella dysenteriae serotype 1 (strain Sd197): yedP (Q32HI9)
- Shigella sonnei (strain Ss046): yedP (Q3Z0N4)
